MNXR203735: reaction in the MetaNetX namespace

Reaction: reduced [NADPH--hemoprotein reductase] + octadecanal + O2 = oxidized [NADPH--hemoprotein reductase] + heptadecane + CO2 + H2O
Not balanced or not checked.

The same reaction in each source database:
- Rhea 83559: octadecanal + reduced [NADPH--hemoprotein reductase] + O2 = heptadecane + oxidized [NADPH--hemoprotein reductase] + CO2 + H2O + H(+)
